Biotin metabolism, including IMDs
Organism: Homo sapiens. WikiPathways WP5031.
Classified as: 3-Methylcrotonyl-CoA carboxylase 1 deficiency; 3-Methylcrotonyl-CoA carboxylase 2 deficiency; 3-methylcrotonyl CoA carboxylase 1 deficiency pathway; biotinidase deficiency pathway; 3-Methylcrotonyl-CoA carboxylase deficiency; 3-methylcrotonyl CoA carboxylase 2 deficiency pathway; biotinidase deficiency; holocarboxylase synthetase deficiency; biotin metabolic pathway; holocarboxylase synthetase deficiency pathway; pyruvate carboxylase deficiency pathway; pyruvate carboxylase deficiency disease

An important cofactor for carboxylation reaction is the vitamin Biotin. Four carboxylase groups (ACC, MCC, PCC and PC) are activated by binding to biotin and forming holocarboxylases, which in turn are responsible for several metabolic conversion in the Fatty Acid Synthesis, Leucine catabolism, propanoate metabolism and gluconeogenesis. Except for the ACC conversion from acetyl-CoA to malonyl-CoA starting the fatty acid synthesis, all other three interactions are connected to disorders. Furthermore, one can distinguish two "multiple carboxylase defects" (MCDs), which are connected to the conversion of biocytin into biotin (BTD), or unbound biotin to one of the apocarboxylases (HCSD).


This pathway was inspired by Chapter 14 (edition 4) of the book of Blau (ISBN 3642403360 (978-3642403361)).

Steps of the pathway:
- Free biotin is linked to Biotin (free pool)
- Biotin (free pool) + Apo-ACC => holo-ACC (catalysed by HLCS; linked disease: Holocar- boxylase synthetase deficiency (HCSD); Rhea 23669)
- Biotin (free pool) + Apo-PCC => holo-PCC (catalysed by HLCS; linked disease: Holocar- boxylase synthetase deficiency (HCSD); Rhea 11205)
- Biotin (free pool) + Apo-MCC => holo-MCC (catalysed by HLCS; linked disease: Holocar- boxylase synthetase deficiency (HCSD); Rhea 24377)
- Biotin (free pool) + Apo-PC => holo-PC (catalysed by HLCS; linked disease: Holocar- boxylase synthetase deficiency (HCSD); Rhea 11757)
- holo-ACC + Dietary and other protein-bound biotin => Biocytin (catalysed by Proteolysis)
- Biocytin => Biotin (free pool) + Lysine (catalysed by Biotinidase (BTD); linked disease: Biotinidase deficiency (BTD); Rhea 13082; PMID 8930409)
- holo-PCC + Dietary and other protein-bound biotin => Biocytin (catalysed by Proteolysis)
- holo-MCC + Dietary and other protein-bound biotin => Biocytin (catalysed by Proteolysis)
- holo-PC + Dietary and other protein-bound biotin => Biocytin (catalysed by Proteolysis)
- Biotin binds MCCC1 [mitochondria]
- MCCC1 [mitochondria] -> 3-methylcrotonyl- CoA carboxylase 1 deficiency (dashed line)
- Leucine -> 3-methylcrotonyl-COA [mitochondria] (dashed line)
- 3-methylcrotonyl-COA [mitochondria] => 3-methylglutaconyl-CoA [mitochondria] (catalysed by MCCC2 [mitochondria]; linked disease: 3-methylcrotonyl- CoA carboxylase 2 deficiency; Rhea 13590)
- 3-methylglutaconyl-CoA [mitochondria] -> [Leucine Catabolism] (dashed line)
- Propanoyl-CoA [mitochondria] => Methylmanoyl-CoA [mitochondria] (catalysed by PCCA:PCCB complex; linked disease: propionic- acedemia; Rhea 23721)
- Methylmanoyl-CoA [mitochondria] -> [Propanoate metabolism] (dashed line)
- Acetyl-CoA [mitochondria] => Malonyl-CoA (catalysed by ACC1 (cytosol) (ACACA), ACC2 (mitochondrial) (ACACB) [mitochondria]; Rhea 11309)
- Malonyl-CoA -> [Fatty Acid Synthesis] (dashed line)
- Pyruvate [mitochondria] => oxaloacetate [mitochondria] (catalysed by PC [mitochondria]; linked disease: Pyruvate carboxylase deficiency; Rhea 20845)
- oxaloacetate [mitochondria] -> [Gluconeogenesis, Anaplerosis] (dashed line)

Gene products (9): PC, MCCC1, BTD, HLCS, ACACA, ACACB, MCCC2, PCCA, PCCB

Small molecules: Pyruvate, Apo-ACC, Propanoyl-CoA, Leucine, oxaloacetate, 3-methylglutaconyl-CoA, 3-methylcrotonyl-COA, Dietary and other protein-bound biotin, Biocytin, Lysine, Free biotin, Acetyl-CoA, Biotin (free pool), Malonyl-CoA, holo-ACC, Apo-PCC, holo-PCC, Apo-MCC, holo-MCC, Apo-PC, holo-PC, Biotin, Methylmanoyl-CoA

Linked pathways: Fatty Acid Synthesis; Leucine Catabolism; Propanoate metabolism; Gluconeogenesis, Anaplerosis
Diagram labels: Apocarboxylases (ACC, MCC, PCC, PC); Holocarboxylases (ACC, MCC, PCC, PC); ACCs:; MCCs:; PCCs:; PC:; Mitochondria
Notes on components:
- Apo-ACC: aka apo-[methylmalonyl-CoA:pyruvate carboxytransferase]
- Propanoyl-CoA: aka propionyl-CoA
- PC: aka pyruvate carboxylase
- 3-methylglutaconyl-CoA: aka trans-3-methylglutaconyl-CoA
- 3-methylcrotonyl-COA: aka 3-methylbut-2-enoyl-CoA
- Biocytin: biotin covalantly bound to lysine
- HLCS: aka Holocarboxylase Synthetase
- ACC1 (cytosol) (ACACA): aka acetyl-CoA carboxylase
- ACC2 (mitochondrial) (ACACB): aka acetyl-CoA carboxylase
- [Propanoate metabolism]: aka Propionate metabolism
- holo-ACC: aka holo-[methylmalonyl-CoA:pyruvate carboxytransferase]
- Apo-PCC: aka apo-[propionyl-CoA:carbon-dioxide ligase (ADP-forming)]
- holo-PCC: aka holo-[propionyl-CoA:carbon-dioxide ligase (ADP-forming)]
- Apo-MCC: aka apo-[3-methylcrotonoyl-CoA:carbon-dioxide ligase (ADP-forming)]
- holo-MCC: aka holo-[3-methylcrotonoyl-CoA:carbon-dioxide ligase (ADP-forming)]
- Apo-PC: aka pyruvate carboxylase
- holo-PC: aka pyruvate carboxylase
Literature for components:
- Biotinidase (BTD): PMID 8930409
References:
- Hymes J et al. (1996) Biotinidase and its roles in biotin metabolism. Clin Chim Acta. PMID 8930409
- Nenad Blau et al. (2014) Physician's Guide to the Diagnosis, Treatment, and Follow-Up of Inherited Metabolic Diseases Springer. ISBN 9783642403361
- Said HM (2012) Biotin: biochemical, physiological and clinical aspects. Subcell Biochem. PMID 22116691